Organism: Homo sapiens
Type: enzyme
Location: Nucleus
General function: Involved in DNA-directed RNA polymerase activity
Specific function: DNA-dependent RNA polymerase catalyzes the transcription of DNA into RNA using the four ribonucleoside triphosphates as substrates. Common core component of RNA polymerases I and III which synthesize ribosomal RNA precursors and small RNAs, such as 5S rRNA and tRNAs, respectively.
Domains: RNA_pol_L (PF01193)

## Reactions
reaction R00435 (experimental data)
reaction R00441 (experimental data)
reaction R00442 (experimental data)
reaction R00443 (experimental data)

## Pathways
Cytosolic DNA-sensing pathway (map04623); Epstein-Barr virus infection (map05169); Purine metabolism (map00230); Pyrimidine metabolism (map00240); RNA polymerase (map03020)

## Associated metabolites
Cytidine triphosphate; Pyrophosphate; Uridine triphosphate; Adenosine triphosphate; Guanosine triphosphate; Phosphate

## Gene Ontology
Biological process: transcription elongation from RNA polymerase III promoter; termination of RNA polymerase III transcription; transcription initiation from RNA polymerase I promoter; transcription elongation from RNA polymerase I promoter; termination of RNA polymerase I transcription
Cellular component: nucleoplasm
Function: protein dimerization activity; dna-directed rna polymerase activity; rna polymerase activity; nucleotidyltransferase activity; dna binding; nucleic acid binding; transferase activity, transferring phosphorus-containing groups; binding; catalytic activity; transferase activity; protein binding
Molecular function: DNA binding; DNA-directed RNA polymerase activity
Process: cellular macromolecule biosynthetic process; transcription; macromolecule biosynthetic process; metabolic process; biosynthetic process

## References
PMID 14702039, PMID 15489334, PMID 19413330, PMID 15057823, PMID 12391170

Protein: DNA-directed RNA polymerases I and III subunit RPAC2 (gene POLR1D, UniProt Q9Y2S0, HMDBP09347, locus 13q12.2); also called AC19, DNA-directed RNA polymerase I subunit D, RNA polymerase I 16 kDa subunit, RNA polymerases I and III subunit AC2, RPA16, RPC16, hRPA19